Sulfapyridine
Mus musculus, Comparative Toxicogenomics Database, MeSH D013427

Interactions in context:
- Sulfapyridine inhibits the reaction [[Lipopolysaccharides co-treated with IFNG protein] results in increased expression of IL12B protein] (PMID 11529938)
